Plasma membrane;Vesicles
Organism: Homo sapiens
Source: HPA subcellular, additional location

Members (29):
- AMER1, ARHGAP36, ASPSCR1, BCL6B, C20orf173, CCT3, COMMD4, EPHA5, EXOC7, FLCN, FLOT1, GPR37L1, IRS1, LAMTOR1, NLRC4, NPAP1, PKIG, PRKCE, PRTG, PTPN22, RAB41, SLC4A1AP, SNX15, TEX14, TUB, UBAP1, WBP4, YIPF4, ZNF510